Network of PPI of the top DEGs between the DIO + DHA and DIO groups
Transcriptomic Changes Underlying the Anti-Steatotic Effects of DHA Supplementation in Aged Obese Female Mice. Álvaro Pejenaute Martínez de Lizarrondo, et al. Int J Mol Sci. 2025 Dec;26(23). PMC12691985, F3

Network of PPI of the top DEGs between the DIO + DHA and DIO groups. Each protein is represented by a circle, the halo of the circle indicates that the RNA is downregulated (blue) or upregulated (orange) and the internal colors show the biological process: response to fatty acid (red), cellular response to lipid (pink), response to lipid (purple), fat cell differentiation (yellow), PPAR signaling pathway (blue), immune response (dark green), and inflammatory response (green)

Possible Homo sapiens genes, matched automatically to the figure's text: MEF2C, PPARGC1A, TMOD4, MTHFR, SGCG, BHMT, CKMT2, SGCA, ENO3, MYO18B, PGAM2, CLDN1, MYBPC2, GSN, TWF2, COX7A1, PER2, ACTA1, MYO1F, CFD, PER3, RETN, MYH8, CCL4, MYOZ1, TPM1, TPM2, CXCL13, MYH4, CIDEA, MYOT, UCP1, CXCL1, MYPN, ACTN2, MYL1, ATP2A1, CIDEC, CX3CR1, NEB, TCAP, CASQ1, TNNC1, HRC, TRIM63, TRIM54, MYH2, SAA2, SAA1, KRT13, KRT4, CASQ2, CACNG1, MYLK2, PTPRC, TYROBP, GCK, ANK1, ACTA2, TREM2, HK3, AK1, LMOD3, ENTPD1, CD8A, H2AB1, PFKM, GBP3, VCAM1, CYBB, CD74, NCF1, GBP2, CTSS, ACOT1, NCF2, NCF4
Possible Mus musculus genes, matched automatically to the figure's text: Mef2c, Ppargc1a, Tmod4, Mthfr, Sgcg, Bhmt, Ckmt2, Cyp51, Sgca, Eno3, Myo18b, Pgam2, Cldn1, Mybpc2, Tip3, Gsn, Twf2, Cox7a1, Per2, Acta1, Myo1f, Cfd, Per3, Retn, Myh8, Ccl4, Cox8b, Myoz1, Tpm1, Tpm2, Cxcl13, Myh4, Cidea, Myot, Mylpf, Ucp1, Cxcl1, Mypn, Actn2, Myl1, Atp2a1, Cidec, Cx3cr1, Neb, Tcap, Casq1, Tnnc1, Hrc, Trim63, Trim54, Myh2, Saa2, Krt13, Krt4, Casq2, Cd300c2, Cacng1, Mylk2, Calm4, Ptprc, Tyrobp, Gck, Fcgr3, Ank1, Acta2, Trem2, H2-Eb1, H2-Aa, Ces3b, Hk3, Ak1, Lmod3, Entpd1, Cd8a, Cyp2c54, H2, H2-Ab1, H2ab1, H2-DMa, Pfkm, Gbp3, Vcam1, Cybb, Cd8b1, H2-DMb1, Cd74, Ncf1, Gbp2, Ctss, Acot1, Ncf2, Ncf4
